MNXR134240: reaction in the MetaNetX namespace

Reaction: 2-hydroxyglutarate = propanoyl-CoA + glyoxylate
Not balanced or not checked.
Compounds:
- 2-hydroxyglutarate (MNXM1101251; chebi:11596), C5H6O5, charge -2, SMILES O=C([O-])CCC(O)C(=O)[O-]
- propanoyl-CoA (MNXM1364266; chebi:57392), C24H36N7O17P3S, charge -4, SMILES CCC(=O)SCCNC(=O)CCNC(=O)[C@H](O)C(C)(C)COP(=O)([O-])OP(=O)([O-])OC[C@H]1O[C@@H](N2C=NC3=C2N=CN=C3N)[C@H](O)[C@@H]1OP(=O)([O-])[O-]
- glyoxylate (MNXM69; chebi:36655), C2HO3, charge -1, SMILES O=CC(=O)[O-]

The same reaction in each source database:
- ModelSEED rxn00681: Glyoxalate + Propionyl-CoA = 2-Hydroxyglutarate
